BioModels BIOMD0000000804: Koenders2015 - multiple myeloma

Organism: Homo sapiens
Publication: PMID 26643942
Annotated as: EFO:0001378

The paper describes a model of multiple myeloma. Created by COPASI 4.26 (Build 213)
This model is described in the article: A mathematical model of cell equilibrium and joint cell formation in multiple myeloma M.A. Koenders, R. Saso Journal of Theoretical Biology 390 (2016) 73–79
Abstract: In Multiple Myeloma Bone Disease healthy bone remodelling is affected by tumour cells by means of paracrine cytokinetic signalling in such a way that osteoclast formation is enhanced and the growth of osteoblast cells inhibited. The participating cytokines are described in the literature. Osteoclast-induced myeloma cell growth is also reported. Based on existing mathematical models for healthy bone remo- delling a three-way equilibrium model is presented for osteoclasts, osteoblasts and myeloma cell populations to describe the progress of the illness in a scenario in which there is a secular increase in the cytokinetic interactive effectiveness of paracrine processes. The equilibrium state for the system is obtained. The paracrine interactive effectiveness is explored by parameter variation and the stable region in the parameter space is identified. Then recently-discovered joint myeloma–osteoclast cells are added to the model to describe the populations inside lytic lesions. It transpires that their presence expands the available parameter space for stable equilibrium, thus permitting a detrimental, larger population of osteoclasts and myeloma cells. A possible relapse mechanism for the illness is explored by letting joint cells dissociate. The mathematics then permits the evaluation of the evolution of the cell populations as a function of time during relapse.

Compartments: tme (size 1) NCIT:C94498

Species
- C: initial 1.14405; CL:0000092. osteoclast
- B: initial 208.008; CL:0000062. osteoblast
- T: initial 10; BTO:0000898. myeloma cell

Reactions
1. osteoclast growth: (nothing) => C
   modifiers: B (lowers the rate), T
   rate = tme * oc(ac, C, gcc, B, gcb, hct, T)
   GO:0008283
2. osteoblast growth: (nothing) => B
   modifiers: C (raises the rate), T
   rate = tme * ob(ab, C, gbc, B, gbb, hbt, T)
   GO:0008283
3. myeloma growth: (nothing) => T
   modifier: C
   rate = tme * t(at, C, gtc, T, gtt)
   GO:0008283
4. osteoclast death: C => (nothing)
   rate = tme * bc * C
   GO:0008219
5. osteoblast death: B => (nothing)
   rate = tme * bb * B
   GO:0008219
6. myeloma death: T => (nothing)
   rate = tme * bt * T
   GO:0008219

Rules and equations
- B_plot = B / Metabolite_1
- C_plot = C * 1.1 / Metabolite_0
- T_plot = T / Metabolite_2

Functions
- oc(ac, C, gcc, B, gcb, hct, T) = ac * C^gcc * B^gcb * (1 + hct * T)
- t(at, C, gtc, T, gtt) = at * C^gtc * T^gtt
- ob(ab, C, gbc, B, gbb, hbt, T) = ab * C^gbc * B^gbb * (1 - hbt * T)

Parameters
ac = 3 1/d; ab = 4 1/d; at = 0.316228 1/d; gcc = 0 1; gbc = 1 1; gtc = 0 1; gcb = -0.5 1; gbb = 0 1; gtt = 0.5 1; hct = 0 1; hbt = 0 1; bc = 0.2 1/d
bb = 0.02 1/d; bt = 0.1 1/d; Metabolite_1 (Initial for B) = 208.008; Metabolite_0 (Initial for C) = 1.14405; Metabolite_2 (Initial for T) = 10

Initial assignments
- C = 1.1 * 3000^(2 / 3) / 200
- B = 3000^(2 / 3)
- at = 1 / sqrt(10)
- Metabolite_1 = B
- Metabolite_0 = C
- Metabolite_2 = T